Dystrophin glycoprotein complex
Organism: Drosophila melanogaster
Complex Portal accession: CPX-2420
Also called: Dystrophin-associated protein complex; DGC complex

A plasma membrane transmembrane complex that links the actin cytoskeleton to the extracellular matrix. The complex is important for maintaining the integrity of skeletal and cardiac muscle cells. It also functions as a scaffold for proteins involved in signaling and accumulates at the neuromuscular junction and at a variety of synapses in the peripheral and central nervous system.

Gene Ontology: plasma membrane (GO:0005886); dystrophin-associated glycoprotein complex (GO:0016010); structural constituent of muscle (GO:0008307)

Components:
- Dg (UniProt A0A0C4DHF6)
- Syn2 (UniProt A1ZAH3)
- Dyb (UniProt A8DYB7)
- Scgalpha (UniProt M9PF78)
- Scgdelta (UniProt O76892)
- Dys (Dystrophin, isoforms A/C/F/G/H, UniProt Q9VDW6)
- Scgbeta (UniProt Q9VG77)
- Syn1 (UniProt Q9VNY2)

Evidence: biological system reconstruction evidence based on inference from background scientific knowledge used in manual assertion (ECO:0005547)
References: PMID 11018515, PMID 19899002, PMID 15161095